# MAEL (maelstrom spermatogenic transposon silencer)

Organism: Homo sapiens
Source: CollecTRI2
Regulator class: candidate transcription cofactor
Content: signed links from curated resources and from text mining of abstracts (ExTRI2); counts in brackets are statements of an increase or a decrease

Activated targets (8):
- PTGS2 (prostaglandin-endoperoxide synthase 2): ExTRI2 (2 up, 0 down); PMID 35740546
- CXCL8 (C-X-C motif chemokine ligand 8): ExTRI2 (2 up, 0 down); PMID 30082413
- FGFR4 (fibroblast growth factor receptor 4): ExTRI2; PMID 35513870
- PIWIL4 (piwi like RNA-mediated gene silencing 4): ExTRI2; PMID 20011505
- MARCKSL1 (MARCKS like 1): ExTRI2 (2 up, 0 down); PMID 35488386
- LRP1 (LDL receptor related protein 1): ExTRI2 (2 up, 0 down); PMID 35488386
- AKT1 (AKT serine/threonine kinase 1): ExTRI2; PMID 30082413
- CHEK1 (checkpoint kinase 1): ExTRI2; PMID 29371914

Repressed targets (8):
- CDH1 (cadherin 1): ExTRI2; PMID 27537253
- CS (citrate synthase): ExTRI2; PMID 36866961
- FH (fumarate hydratase): ExTRI2 (0 up, 2 down); PMID 36866961
- ILKAP (ILK associated serine/threonine phosphatase): ExTRI2; PMID 29371914
- MAPK14 (mitogen-activated protein kinase 14): ExTRI2; PMID 29371914
- MTSS1 (MTSS I-BAR domain containing 1): ExTRI2 (0 up, 5 down); PMID 27181205
- RPS6KA3 (ribosomal protein S6 kinase A3): ExTRI2; PMID 29371914
- TDRD9 (tudor domain containing 9): ExTRI2; PMID 20011505
